# ZNF444 (zinc finger protein 444)

Organism: Homo sapiens
Source: OmniPath curated transcription factor targets

Targets, with the resources that list them (1):
- SCARF1 (scavenger receptor class F member 1): CollecTRI, DoRothEA, ExTRI, TRRUST; PMID 11978792
